Organism: Homo sapiens

Regulation collected from pathway and interaction resources:
TBK1 (Serine/threonine-protein kinase TBK1) acts on [this gene product] [HINT, InnateDB, IntAct, NetPath, PhosphoPoint, SPIKE, Wang; PMID 14743216, 17568778, 21903422, 21931555, 32707033, 17145710]
AR (Androgen receptor) regulates transcription of [this gene product] [HTRIdb; PMID 20610535]
Binding partners, no direction known: CALCOCO2 [HINT, InnateDB; PMID 21903422, 30853402, 33961781, 19820708]; IKBKE [HINT, InnateDB, IntAct, SPIKE; PMID 17568778, 21903422, 21931555]; RB1CC1 [HINT, InnateDB; PMID 21903422, 30853402]

Intercellular roles and location: intracellular
NetPath pathways: Tumor necrosis factor (TNF) alpha

Target: TBKBP1
Identifier: A7MCY6
Protein name: TANK-binding kinase 1-binding protein 1